FAS signaling pathway ( CD95 )
Source: PathBank, through Pathway Commons. Organism: Homo sapiens.
Genes (30): ARHGDIB, CASP10, CASP3, CASP6, CASP7, CASP8, CFLAR, DAXX, DFFA, DFFB, FADD, FAF1, FAS, FASLG, JUN, LMNA, LMNB1, LMNB2, MAP2K4, MAP3K1, MAP3K7, MAPK8, PAK1, PAK2, PARP1, PRKDC, PTPN13, RB1, RIPK2, SPTAN1
These relations were computed from reaction records, so a cited paper may support only one of the underlying steps.

Network:
- Found in complexes with one another: CASP10, DAXX, FADD, FAF1, FAS [PMID 9501089, 11717445, 15383280, 16200196, 17952061, 18635548 and 1 more].
- Found in complexes with one another: LMNA, LMNB1, LMNB2 [PMID 17620012].
- Found in complexes with one another: CFLAR, RIPK2.
- Found in complexes with one another: DFFA, DFFB [PMID 14681455, 19944011, 22727028].
- Found in complexes with one another: PAK1, PAK2.
- ARHGDIB interacts with CASP3 [PMID 8626669, 18723680].
- CASP10 interacts with CASP7 [PMID 8962078]; FASLG [PMID 12198154, 15659383, 16498403].
- CASP3 interacts with CASP6 [PMID 8900201, 10205159, 18723680, 25241761]; CASP8 [PMID 8962078, 11437602, 11832478, 15254227, 18669646]; DFFA [PMID 11752060, 18723680, 25241761]; DFFB, PAK1; PAK2 [PMID 9786869, 25241761]; PARP1 [PMID 7596430, 8642305, 9875225, 15186778, 17167422, 18723680 and 4 more]; PRKDC [PMID 8642305, 8804412]; RB1 [PMID 11420704, 15735701]; SPTAN1 [PMID 9811849, 18723680].
- CASP6 interacts with LMNA [PMID 8978814]; LMNB1 [PMID 11901153]; LMNB2.
- CASP7 interacts with CASP8 [PMID 8962078, 11832478]; MAP3K1.
- CASP8 interacts with CFLAR [PMID 9208847, 9228018, 9289491, 9325248, 9326610, 11741985 and 19 more]; PTPN13; RIPK2 [PMID 9575181].
- CFLAR interacts with FADD [PMID 9208847, 9228018, 9326610, 12220669, 14637155, 17047155 and 7 more].
- DAXX interacts with FASLG [PMID 9215629]; MAP2K4.
- DFFA interacts with DFFB [PMID 9108473, 10527860, 11371636, 15572351, 17353931, 19882353 and 4 more].
- FADD interacts with FASLG [PMID 12753742, 12887920, 15659383, 16498403, 21803845, 24025841 and 1 more]; RIPK2.
- FAF1 interacts with FASLG, PTPN13.
- FAS interacts with FASLG [PMID 9126929, 9228058, 12753742, 12887920, 15659383, 21803845 and 2 more].
- JUN interacts with MAPK8 [PMID 7527398, 8001819, 8137421, 8586671, 8621542, 8654373 and 78 more].
- MAP2K4 interacts with MAP3K1 [PMID 9808624, 10713157, 10969079, 12228228, 14500727, 14581471 and 5 more]; MAP3K7 [PMID 12429732, 12556533, 18635759, 19898473]; MAPK8 [PMID 9162092, 9661668, 9808624, 10713157, 11279118, 11707464 and 10 more].
- MAP3K1 interacts with PAK1 [PMID 12228228]; PAK2.